Organism: Campylobacter jejuni (strain RM1221)

Sub-pathway: L-serine from 3-phospho-D-glycerate
Step 2 of 3: Phosphoserine aminotransferase, gene serC (CJE0371), UniProt Q5HWE5, EC 2.6.1.52
  O-phospho-L-serine + 2-oxoglutarate = 3-phosphooxypyruvate + L-glutamate [RHEA:14329]
  4-(phosphooxy)-L-threonine + 2-oxoglutarate = (R)-3-hydroxy-2-oxo-4-phosphooxybutanoate + L-glutamate [RHEA:16573]
  Cofactors: pyridoxal 5'-phosphate
  Location: Cytoplasm
  Evidence for the pathway: by sequence model

Pathway: L-serine biosynthesis (amino-acid biosynthesis) in Campylobacter jejuni (strain RM1221).
